iECO26_1355: Glycolysis/Gluconeogenesis
Organism: Escherichia coli O26:H11 str. 11368
22 reactions and 31 genes.

1. Enolase (ENO), EC 4.2.1.11
   D-Glycerate 2-phosphate <-> H2O + Phosphoenolpyruvate  (cytosol)
   Genes: eno

2. Pyruvate kinase (PYK), EC 2.7.1.40
   ADP + H+ + Phosphoenolpyruvate -> ATP + Pyruvate  (cytosol)
   Genes: pykA or pykF

3. Pyruvate dehydrogenase (PDH), EC 1.8.1.4, 1.2.1.51, 1.2.4.1, 2.3.1.12
   Coenzyme A + Nicotinamide adenine dinucleotide + Pyruvate -> Acetyl-CoA + CO2 + Nicotinamide adenine dinucleotide - reduced  (cytosol)
   Genes: aceE and aceF and lpd

4. Phosphoenolpyruvate synthase (PPS), EC 2.7.9.2
   ATP + H2O + Pyruvate -> AMP + 2 H+ + Phosphoenolpyruvate + Phosphate  (cytosol)
   Genes: pps

5. Glucose-1-phosphatase (G1PPpp), EC 3.1.3.10
   D-Glucose 1-phosphate + H2O -> D-Glucose + Phosphate  (periplasm)
   Genes: agp

6. Phosphoglycerate mutase (PGM), EC 5.4.2.1, 5.4.2.11, 5.4.2.12
   D-Glycerate 2-phosphate <-> 3-Phospho-D-glycerate  (cytosol)
   Genes: gpmI or ytjC or gpmA

7. Phosphoglycerate kinase (PGK), EC 2.7.2.3
   3-Phospho-D-glycerate + ATP <-> 3-Phospho-D-glyceroyl phosphate + ADP  (cytosol)
   Genes: pgk

8. Glyceraldehyde-3-phosphate dehydrogenase (GAPD), EC 1.2.1.12, 1.2.1.59
   Glyceraldehyde 3-phosphate + Nicotinamide adenine dinucleotide + Phosphate <-> 3-Phospho-D-glyceroyl phosphate + H+ + Nicotinamide adenine dinucleotide - reduced  (cytosol)
   Genes: gapA

9. Fructose 6-phosphate aldolase (F6PA), EC 4.1.2
   D-Fructose 6-phosphate <-> Dihydroxyacetone + Glyceraldehyde 3-phosphate  (cytosol)
   Genes: fsaA or fsaB

10. Fructose-bisphosphate aldolase (FBA), EC 4.1.2.13
   D-Fructose 1,6-bisphosphate <-> Dihydroxyacetone phosphate + Glyceraldehyde 3-phosphate  (cytosol)
   Genes: fbaB or fbaA

11. Triose-phosphate isomerase (TPI), EC 5.3.1.1
   Dihydroxyacetone phosphate <-> Glyceraldehyde 3-phosphate  (cytosol)
   Genes: tpiA

12. Fructose-bisphosphatase (FBP), EC 3.1.3.11
   D-Fructose 1,6-bisphosphate + H2O -> D-Fructose 6-phosphate + Phosphate  (cytosol)
   Genes: glpX or fbp or yggF

13. Glucose-6-phosphate isomerase (PGI), EC 5.3.1.9
   D-Glucose 6-phosphate <-> D-Fructose 6-phosphate  (cytosol)
   Genes: pgi

14. Phosphofructokinase (PFK), EC 2.7.1.11
   ATP + D-Fructose 6-phosphate -> ADP + D-Fructose 1,6-bisphosphate + H+  (cytosol)
   Genes: pfkA or pfkB

15. Glucose-6-phosphate phosphatase (G6PP), EC 3.1.3.9, 3.1.3.58
   D-Glucose 6-phosphate + H2O -> D-Glucose + Phosphate  (cytosol)
   Genes: ybiV

16. Hexokinase (D-glucose:ATP) (HEX1), EC 2.7.1.1, 2.7.1.2
   ATP + D-Glucose -> ADP + D-Glucose 6-phosphate + H+  (cytosol)
   Genes: glk

17. 1,4-alpha-glucan branching enzyme (glycogen -> bglycogen) (GLBRAN2), EC 2.4.1.18
   Glycogen -> Branching glycogen  (cytosol)
   Genes: glgB

18. Glycogen phosphorylase (GLCP2), EC 2.4.1.1
   Branching glycogen + Phosphate -> D-Glucose 1-phosphate  (cytosol)
   Genes: malP

19. Glucose-1-phosphate adenylyltransferase (GLGC), EC 2.7.7.27
   ATP + D-Glucose 1-phosphate + H+ -> ADPglucose + Diphosphate  (cytosol)
   Genes: glgC

20. Glycogen synthase (ADPGlc) (GLCS1), EC 2.4.1.21
   ADPglucose -> ADP + Glycogen + H+  (cytosol)
   Genes: glgA

21. Glycogen phosphorylase (GLCP)
   Glycogen + Phosphate -> D-Glucose 1-phosphate  (cytosol)
   Genes: malP

22. Glycogen debranching enzyme (bglycogen -> glycogen) (GLDBRAN2), EC 2.4.1.18
   Branching glycogen -> Glycogen  (cytosol)
   Genes: glgX

Genes: eno, fsaA, fsaB, fbaB, fbaA, glpX, fbp, yggF, agp, gapA, ybiV, glgB, malP, glgA, glgX, glgC, glk, aceE, aceF, lpd, pgi, pgk, pfkA, pfkB, gpmI, ytjC, gpmA, pps, pykA, pykF, tpiA